MNXR95783: Apolipoprotein N acyltransferase phosphatidylethanolamine periplasm

Reaction: Braun apolipoprotein (MNXM147441) + 1,2-dihexadecanoyl-sn-glycero-3-phosphoethanolamine (MNXM32178) = 2-hexadecanoyl-sn-glycero-3-phosphoethanolamine (MNXM34810) + Lipoprotein (MNXM7493)
Not balanced or not checked.
Compounds:
- Braun apolipoprotein (MNXM147441; biggM:apolpp)
- 1,2-dihexadecanoyl-sn-glycero-3-phosphoethanolamine (MNXM32178; chebi:73005), C37H74NO8P, charge 0, SMILES CCCCCCCCCCCCCCCC(=O)OC[C@H](COP(=O)([O-])OCC[NH3+])OC(=O)CCCCCCCCCCCCCCC
- 2-hexadecanoyl-sn-glycero-3-phosphoethanolamine (MNXM34810; chebi:131743), C21H44NO7P, charge 0, SMILES CCCCCCCCCCCCCCCC(=O)O[C@H](CO)COP(=O)(O)OCCN
- Lipoprotein (MNXM7493; biggM:lpp), C19H35NO2S*2, charge 0, SMILES [*]SCC(NC(=O)CCCCCCCCCCCCCCC)C([*])=O

The same reaction in each source database:
- BiGG ALPATE160pp_1 (Apolipoprotein N acyltransferase phosphatidylethanolamine periplasm): 2-Acyl-sn-glycero-3-phosphoethanolamine (n-C16:0) + Lipoprotein = Phosphatidylethanolamine (dihexadecanoyl, n-C16:0) + Braun apolipoprotein
